# LONG_PYE-1_FE_DN

Organism: Arabidopsis thaliana
Source: PlantGSEA

Down-Genes affected in pye-1 mutants by –Fe.--Microarry analysis of wild-type and pye-1 mutants after 24 hours of exposure to +Fe or –Fe media. (Table S3 PubmedID:20675571)

Genes (18):
- GUN5 (magnesium-chelatase subunit chlH, chloroplast, putative / Mg-protoporphyrin IX chelatase, putative (CHLH))
- MRH6 (Adenine nucleotide alpha hydrolases-like superfamily protein)
- MAM1 (methylthioalkylmalate synthase 1)
- SPX1 (SPX domain-containing protein 1)
- IMS2 (2-isopropylmalate synthase 2)
- FER4 (ferritin 4)
- CYP735A2 (cytochrome P450, family 735, subfamily A, polypeptide 2)
- XTH14 (xyloglucan endotransglucosylase/hydrolase 14)
- AT4G30320 (CAP (Cysteine-rich secretory proteins, Antigen 5, and Pathogenesis-related 1 protein) superfamily protein)
- AT1G21440 (Phosphoenolpyruvate carboxylase family protein)
- XTH31 (xyloglucan endo-transglycosylase-related 8)
- AT3G49960 (Peroxidase superfamily protein)
- PSRP3/1 (Ribosomal protein PSRP-3/Ycf65)
- AT5G54040 (Cysteine/Histidine-rich C1 domain family protein)
- AT4G26010 (Peroxidase superfamily protein)
- PSAO (photosystem I subunit O)
- MYB55 (myb domain protein 55)
- PRP1 (proline-rich protein 1)

Collection: Literature
